# synaptosomal-associated protein 23
KEGG ortholog K08508
Symbol: SNAP23

Pathways
SNARE interactions in vesicular transport (map04130)
Phagosome (map04145)
Platelet activation (map04611)

Functional classification
KEGG Orthology (KO) > Brite Hierarchies > Protein families: genetic information processing > Membrane trafficking
KEGG Orthology (KO) > Brite Hierarchies > Protein families: signaling and cellular processes > Exosome
Membrane trafficking > SNARE > SNAP-25 (Qb,c) > SNAP-23
Exosome > Exosomal proteins > Exosomal proteins of haemopoietic cells  (B-cell, T-cell, DC-cell, reticulocyte, and mast cell)
Exosome > Exosomal proteins > Exosomal proteins of other body fluids (saliva and urine)
Exosome > Exosomal proteins > Exosomal proteins of colorectal cancer cells

Genes in model organisms
Homo sapiens (human): SNAP25, SNAP23
Mus musculus (house mouse): Snap23
Rattus norvegicus (rat): Snap23
Danio rerio (zebrafish): snap23.1, snap23.2

References
Lazo PA et al. Genomic organization, chromosomal localization, alternative splicing, and isoforms of the human synaptosome-associated protein-23 gene implicated in vesicle-membrane fusion processes. Hum Genet 108:211-5 (2001) doi:10.1007/s004390100480
